Reaction: ATP + GGLHRHGSIINRK <-> ADP + GGLHRHGpSIINRK (SABIO-RK)

Saccharomyces cerevisiae: protein kinase C (EC 2.7.11.13), PKC1 (P24583). Source: Protein kinase C in yeast. Characteristics of the Saccharomyces cerevisiae PKC1 gene product (PMID 8207004).
  - GGLHRHGSIINRK + ATP => ADP + GGLHRHGpSIINRK; cofactor Mg2+; recombinant; 30 °C; concentration(ATP) 5e-05 M, Km(GGLHRHGSIINRK) 2.1e-06 M, concentration(Mg2+) 0.01 M